Organism: Burkholderia cenocepacia (strain HI2424)

Member: 7-cyano-7-deazaguanine synthase, gene queC (Bcen2424_3119), UniProt A0KBJ0, EC 6.3.4.20
  7-carboxy-7-carbaguanine + NH4(+) + 2 ATP => 7-cyano-7-carbaguanine + 2 AMP + 2 diphosphate + 2 H(+) [RHEA:27982]
  7-carboxy-7-carbaguanine + ATP + H(+) => 7-carboxyadenylyl-7-carbaguanine + diphosphate [RHEA:85175]
  7-carboxyadenylyl-7-carbaguanine + NH4(+) => 7-amido-7-carbaguanine + AMP + 2 H(+) [RHEA:85179]
  7-amido-7-carbaguanine + ATP => 7-iminomethyladenylyl-7-carbaguanine + diphosphate [RHEA:85183]
  7-iminomethyladenylyl-7-carbaguanine => 7-cyano-7-carbaguanine + AMP + H(+) [RHEA:85187]
  Cofactors: Zn(2+)
  Function: Catalyzes the ATP-dependent conversion of 7-carboxy-7-deazaguanine (CDG) to 7-cyano-7-deazaguanine (preQ(0)).
  Evidence for the pathway: by sequence model

Pathway: 7-cyano-7-deazaguanine biosynthesis (purine metabolism) in Burkholderia cenocepacia (strain HI2424).
